# yybP-ykoY - Staphylococcaceae

Organism: Staphylococcaceae
Source: RegPrecise 3
Regulator type: RNA regulatory element
Genomes: Staphylococcus aureus subsp. aureus N315 (1 genes); Staphylococcus epidermidis ATCC 12228 (1 genes); Staphylococcus haemolyticus JCSC1435 (1 genes); Staphylococcus saprophyticus subsp. saprophyticus ATCC 15305 (1 genes); Staphylococcus carnosus subsp. carnosus TM300 (1 genes); Macrococcus caseolyticus JCSC5402 (1 genes); Staphylococcus capitis SK14 (1 genes)

Regulated gene orthologs, most conserved first:
- ykoY (Membrane protein TerC, possibly involved in tellurium resistance): 7 of 7 genomes (SA0878, SE0721, SH1937, SSP1764, Sca_0624, MCCL_0125, STACA0001_0114)

Regulator family: RF00080
